# component of chemotactic signal transduction system ChpA (chpA, PA0413); also called pilL

Organism: Pseudomonas aeruginosa PAO1
Location: Cytoplasmic
General function: signal transduction, chemotaxis, phosphorylation, phosphorelay signal transduction system
Specific function: protein histidine kinase activity, phosphorelay sensor kinase activity, transferase activity, transferring phosphorus-containing groups, signal transducer activity